A drug

Properties:
Formula: C23H32O2. H2O
Exact mass: 358.2508
Mol weight: 358.51

Efficacy:
Contraceptive

The drug described above: Dimethisterone (JAN/USAN)
KEGG drug D02298

Comment:
Progestin

Cross-references:
CAS: 41354-30-7
PubChem: 7849357
LigandBox: D02298
J-GLOBAL: J244.495J
